Kel1p/Kel2p complex
Organism: Saccharomyces cerevisiae S288C
Source: CYC2008 curated catalogue

Subunits:
KEL1
KEL2

Method: Two-hybrid,Affinity Capture-Western
References: PMID 9786949